COQ5, 2-hexaprenyl-6-methoxy-1,4-benzoquinone methyltransferase (Saccharomyces cerevisiae S288c)
============================================================

Lipid-related gene in the LIPID MAPS Proteome Database (LMP007209). Gene ID 854930. UniProt P49017.

Synonyms: DBI56
EC Number: 2.1.1.201
Catalytic Activity: S-adenosyl-L-methionine + 2-methoxy-6-all- trans-polyprenyl-1,4-benzoquinol = S-adenosyl-L-homocysteine + 6- methoxy-3-methyl-2-all-trans-polyprenyl-1,4-benzoquinol. {ECO:0000255 PROSITE-ProRule:PRU00940, ECO:0000269 PubMed:9083049}.
Function: Methyltransferase required for the conversion of 2- polyprenyl-6-methoxy-1,4-benzoquinol (DDMQH2) to 2-polyprenyl-3- methyl-6-methoxy-1,4-benzoquinol (DMQH2).
Pathway: Cofactor biosynthesis; ubiquinone biosynthesis.
Similarity: Belongs to the class I-like SAM-binding methyltransferase superfamily. UbiE family. {ECO:0000255 PROSITE- ProRule:PRU00940}.
Subcellular Location: Mitochondrion {ECO:0000269 PubMed:14562095, ECO:0000269 PubMed:9083049}.
KEGG pathways: Biosynthesis of secondary metabolites; Metabolic pathways; Ubiquinone and other terpenoid-quinone biosynthesis; Ubiquinone biosynthesis, eukaryotes, 4-hydroxybenzoate => ubiquinone
BioCyc pathways: superpathway of chorismate metabolism; superpathway of ubiquinol-6 biosynthesis; superpathway of ubiquinol-6 biosynthesis (eukaryotic); ubiquinol-6 biosynthesis from 4-aminobenzoate; ubiquinol-6 biosynthesis from 4-aminobenzoate (eukaryotic); ubiquinol-6 biosynthesis from 4-hydroxybenzoate (eukaryotic); ubiquinol-6 bypass biosynthesis; ubiquinol-6 bypass biosynthesis (eukaryotic)
Reactome pathways: Metabolism; Metabolism of lipids and lipoproteins; Ubiquinol biosynthesis
GO function: 2-hexaprenyl-6-methoxy-1,4-benzoquinone methyltransferase activity (IMP)
GO process: aerobic respiration (IMP); ubiquinone biosynthetic process (IMP)
GO component: mitochondrial matrix (IDA)
Domains: S-adenosyl-L-methionine-dependent methyltransferase; UbiE/COQ5 methyltransferase; UbiE/COQ5 methyltransferase, conserved site